MNXR184447: pretenellin A pentaketide synthase

Reaction: 2 S-adenosyl-L-homocysteine + 4 CO2 + a 6,8-dimethyl-3-oxo-4,6-decadienoyl-[acp] + 4 NADP(+) + 5 CoA + 3 H2O = acetyl-CoA + 4 malonyl-CoA + 2 S-adenosyl-L-methionine + 4 NADPH + ACP
Not balanced or not checked.
Compounds:
- S-adenosyl-L-homocysteine (MNXM1102167; chebi:57856), C14H20N6O5S, charge 0, SMILES NC1=NC=NC2=C1N=CN2[C@@H]1O[C@H](CSCC[C@H]([NH3+])C(=O)[O-])[C@@H](O)[C@H]1O
- CO2 (MNXM13; chebi:16526), CO2, charge 0, SMILES O=C=O
- a 6,8-dimethyl-3-oxo-4,6-decadienoyl-[acp] (MNXM147857; metacycM:CPD-17125), C26H41N3O10PS*2, charge -1, SMILES [*]N[C@@H](COP(=O)([O-])OCC(C)(C)[C@@H](O)C(=O)NCCC(=O)NCCSC(=O)CC(=O)/C=C/C(C)=C/C(C)CC)C([*])=O
- NADP(+) (MNXM5; chebi:58349), C21H25N7O17P3, charge -3, SMILES NC(=O)C1=CC=C[N+]([C@@H]2O[C@H](COP(=O)([O-])OP(=O)([O-])OC[C@H]3O[C@@H](N4C=NC5=C4N=CN=C5N)[C@H](OP(=O)([O-])[O-])[C@@H]3O)[C@@H](O)[C@H]2O)=C1
- CoA (MNXM727276; chebi:57287), C21H32N7O16P3S, charge -4, SMILES CC(C)(COP(=O)([O-])OP(=O)([O-])OC[C@H]1O[C@@H](N2C=NC3=C2N=CN=C3N)[C@H](O)[C@@H]1OP(=O)([O-])[O-])[C@@H](O)C(=O)NCCC(=O)NCCS
- H2O (WATER; mnx:WATER), H2O, charge 0, SMILES [H]O[H]
- acetyl-CoA (MNXM1104266; chebi:57288), C23H34N7O17P3S, charge -4, SMILES CC(=O)SCCNC(=O)CCNC(=O)[C@H](O)C(C)(C)COP(=O)([O-])OP(=O)([O-])OC[C@H]1O[C@@H](N2C=NC3=C2N=CN=C3N)[C@H](O)[C@@H]1OP(=O)([O-])[O-]
- malonyl-CoA (MNXM1106093; chebi:57384), C24H33N7O19P3S, charge -5, SMILES CC(C)(COP(=O)([O-])OP(=O)([O-])OC[C@H]1O[C@@H](N2C=NC3=C2N=CN=C3N)[C@H](O)[C@@H]1OP(=O)([O-])[O-])[C@@H](O)C(=O)NCCC(=O)NCCSC(=O)CC(=O)[O-]
- S-adenosyl-L-methionine (MNXM1363767; chebi:59789), C15H23N6O5S, charge 1, SMILES C[S+](CC[C@H]([NH3+])C(=O)[O-])C[C@H]1O[C@@H](N2C=NC3=C2N=CN=C3N)[C@H](O)[C@@H]1O
- NADPH (MNXM738702; chebi:57783), C21H26N7O17P3, charge -4, SMILES NC(=O)C1=CN([C@@H]2O[C@H](COP(=O)([O-])OP(=O)([O-])OC[C@H]3O[C@@H](N4C=NC5=C4N=CN=C5N)[C@H](OP(=O)([O-])[O-])[C@@H]3O)[C@@H](O)[C@H]2O)C=CC1
- ACP (MNXM740696; seedM:cpd11493)

The same reaction in each source database:
- ModelSEED rxn42146 (pretenellin A pentaketide synthase): 4 NADPH + 2 S-Adenosyl-L-methionine + Acetyl-CoA + 6 H+ + 4 Malonyl-CoA + ACP = 3 H2O + 4 NADP + 5 CoA + 4 CO2 + 2 S-Adenosyl-homocysteine + CPD-17125
